Organism: Escherichia coli (strain K12)

Sub-pathway: AMP from IMP
Step 1 of 2: Adenylosuccinate synthetase, gene purA (b4177), UniProt P0A7D4, EC 6.3.4.4
  IMP + L-aspartate + GTP = N(6)-(1,2-dicarboxyethyl)-AMP + GDP + phosphate + 2 H(+) [RHEA:15753]
  Cofactors: Mg(2+)
  Location: Cytoplasm
  Function: Plays an important role in the de novo pathway of purine nucleotide biosynthesis. Catalyzes the first committed step in the biosynthesis of AMP from IMP.
  Evidence for the pathway: by sequence model
Step 2 of 2: Adenylosuccinate lyase, gene purB (b1131), UniProt P0AB89, EC 4.3.2.2
  N(6)-(1,2-dicarboxyethyl)-AMP => fumarate + AMP [RHEA:16853] PMID:17531264
  (2S)-2-[5-amino-1-(5-phospho-beta-D-ribosyl)imidazole-4-carboxamido]succinate => 5-amino-1-(5-phospho-beta-D-ribosyl)imidazole-4-carboxamide + fumarate [RHEA:23920] PMID:17531264
  (2S)-2-amino-2'-deoxyadenylo-succinate => dZMP + fumarate [RHEA:67636] PMID:33926954
  Evidence for the pathway: curator inference (PMID:17531264)

Pathway: AMP biosynthesis via de novo pathway (purine metabolism) in Escherichia coli (strain K12).
